Pathway figure: KRAS Activating Signaling Triggers Arteriovenous Malformations
Paper: KRAS Activating Signaling Triggers Arteriovenous Malformations. Feixiong Cheng, et al. Trends Biochem Sci. 2018 Jul;43(7):481-483. PMC6014919, F1
Candidate Homo sapiens genes, from OCR of the figure and alias matching: PIK3CA, AKT1, MTOR

Caption: (a) Activating somatic mutations (i.e., p.Gly12Val and p.Gly12Asp) were detected in brain AVMs of human subjects and endothelial cell-enriched cell cultures derived from patients with brain AVMs. (b) Human umbilical-vein endothelial cells expressing KRAS4A derived from p.Gly12Val on KRAS specifically activate ERK (extracellular signal-regulated kinase)-MAPK signaling pathway, not PI3K (phosphoinositide 3 kinase)-AKT signaling pathway; (c) Over-expression of KRAS4Ap.Gly12Val induces the expression of several AVMs-related pathways, including Endothelial to Mesenchymal Transition (EndoMT), Notch signaling, and VEGF signaling pathways, in human umbilical-vein endothelial cells. Furthermore, over-expression of KRAS4Ap.Gly12Val further enhances migratory behavior in human arterial endothelial cell lines, supporting mechanistically its activating roles triggering AVMs in human brain.
